MNXR196758: reaction in the MetaNetX namespace

Reaction: 6-C-glucosyl chrysin (MNXM114604) + H2O (WATER) = 1-phenyl-3-(3-C-glucosyl-2,4,6-trihydroxyphenyl)propane-1,3-dione (MNXM1364790)
Mass and charge balanced.
Compounds:
- 6-C-glucosyl chrysin (MNXM114604; metacycM:CPD-15087), C21H19O9, charge -1, SMILES O=C1C=C(C2=CC=CC=C2)OC2=C1C(O)=C([C@@H]1O[C@H](CO)[C@@H](O)[C@H](O)[C@H]1O)C([O-])=C2
- H2O (WATER; mnx:WATER), H2O, charge 0, SMILES [H]O[H]
- 1-phenyl-3-(3-C-glucosyl-2,4,6-trihydroxyphenyl)propane-1,3-dione (MNXM1364790; seedM:cpd32097), C21H21O10, charge -1, SMILES O=C(C=C([O-])C1=CC=CC=C1)C1=C(O)C=C(O)C([C@@H]2O[C@H](CO)[C@@H](O)[C@H](O)[C@H]2O)=C1O

The same reaction in each source database:
- ModelSEED rxn40925: 1-phenyl-3-(3-C-glucosyl-2,4,6-trihydroxyphenyl)propane-1,3-dione = H2O + H+ + 6-C-glucosyl chrysin
